Regulated entity: Wnt
Type: protein family
Organism: Homo sapiens
Identifier: SIGNOR-PF40
Members: WNT10B, WNT7A, WNT9A, WNT9B, WNT11, WNT1, WNT2, WNT5A, WNT3, WNT3A, WNT4, WNT7B, WNT2B, WNT8B, WNT10A, WNT8A, WNT5B, WNT16, WNT6

Curated causal relations that act on it:
1. SFRP1 (Secreted frizzled-related protein 1) down-regulates Wnt (protein family) by binding.
  Evidence (PMID 10347172; Homo sapiens, T-lymphocyte): Frp inhibits wnt signaling through interactions with wnt and/or formation of nonfunctional complexes with the frizzled receptor. here we demonstrate that frza, a sfrp that is highly expressed in vascular endothelium and a variety of epithelium, specifically binds to wnt-1 protein, but not wnt-5a protein, and modulates wnt-1 signaling.